MNXR118756: tRNA(Phe) [7-(3-amino-3-carboxypropyl)wyosine(37)-O]-methyltransferase

Reaction: S-adenosyl-L-homocysteine (MNXM1102167) + 7-[4-methoxy-(2-hydroxy-3-amino-3-carboxypropyl)]-wyosine37 in tRNAPhe (MNXM147878) = S-adenosyl-L-methionine (MNXM1363767) + 7-(2-hydroxy-3-amino-3-carboxypropyl)-wyosine37 in tRNAPhe (MNXM147874)
Mass and charge balanced.
EC numbers: 2.1.1.290 (tRNA(Phe) [7-(3-amino-3-carboxypropyl)wyosine(37)-O]-methyltransferase)

The same reaction in each source database:
- MetaCyc RXN-14539: S-adenosyl-L-methionine + 7-(2-hydroxy-3-amino-3-carboxypropyl)-wyosine37 in tRNAPhe => 7-[4-methoxy-(2-hydroxy-3-amino-3-carboxypropyl)]-wyosine37 in tRNAPhe + S-adenosyl-L-homocysteine
- ModelSEED rxn46390: S-Adenosyl-L-methionine + OHyWstar-tRNA = S-Adenosyl-homocysteine + OHyW-58-tRNAPhe
